Organism: Hamiltonella defensa subsp. Acyrthosiphon pisum (strain 5AT)

Member: 3-hydroxydecanoyl-[acyl-carrier-protein] dehydratase, gene fabA (HDEF_2300), UniProt C4K8W9, EC 4.2.1.59, 5.3.3.14
  a (3R)-hydroxyacyl-[ACP] = a (2E)-enoyl-[ACP] + H2O [RHEA:13097]
  (3R)-hydroxydecanoyl-[ACP] = (2E)-decenoyl-[ACP] + H2O [RHEA:41860]
  (2E)-decenoyl-[ACP] = (3Z)-decenoyl-[ACP] [RHEA:23568]
  Location: Cytoplasm
  Evidence for the pathway: by sequence model

Pathway: fatty acid biosynthesis (lipid metabolism) in Hamiltonella defensa subsp. Acyrthosiphon pisum (strain 5AT).
